PPP1R12C (Homo sapiens): relations recorded in PhosphoSitePlus

PPP1R12C has its phosphorylation controlled by CDK2 [PMID 18847512, 21712546, 21983960, 22424773, 23186163, 23312004 and 8 more]; PRKAA1 [PMID 19413330, 19648646, 21983960, 22137581, 22617229, 23186163 and 9 more]; PRKAA2 [PMID 19413330, 19648646, 21983960, 22137581, 22617229, 23186163 and 9 more].